MNXR184513: reaction in the MetaNetX namespace

Reaction: ubiquinone-6 + 2 e(-) = ubiquinol-6
Not balanced or not checked.
Compounds:
- ubiquinone-6 (MNXM1371361; chebi:52971), C39H58O4, charge 0, SMILES COC1=C(OC)C(=O)C(C/C=C(\C)CC/C=C(\C)CC/C=C(\C)CC/C=C(\C)CC/C=C(\C)CCC=C(C)C)=C(C)C1=O
- e(-) (MNXM861; chebi:10545)
- ubiquinol-6 (MNXM5319; chebi:52970), C39H60O4, charge 0, SMILES COC1=C(O)C(C)=C(C/C=C(\C)CC/C=C(\C)CC/C=C(\C)CC/C=C(\C)CC/C=C(\C)CCC=C(C)C)C(O)=C1OC

The same reaction in each source database:
- MetaCyc RXN0-5244-yeast: ubiquinone-6 + 2 H+ + 2 E- => ubiquinol-6
- ModelSEED rxn42264: 2 H+ + 2 e- + Ubiquinone-6 = Ubiquinol-6
